Pathway: protein neddylation
Organism: Dictyostelium discoideum (Social amoeba)

Class: Protein modification

Member: NEDD8-activating enzyme E1 regulatory subunit, gene nae1, UniProt Q54JM3
  Function: Regulatory subunit of the dimeric uba3-nae1 E1 enzyme. E1 activates nedd8 by first adenylating its C-terminal glycine residue with ATP, thereafter linking this residue to the side chain of the catalytic cysteine, yielding a nedd8-uba3 thioester and free AMP. E1 finally transfers nedd8 to the catalytic cysteine of ube2m (By similarity).
Member: NEDD8-activating enzyme E1 catalytic subunit, gene uba3, UniProt Q54QG9, EC 6.2.1.64
  ATP + [NEDD8 protein] + [E1 NEDD8-activating enzyme]-L-cysteine = AMP + diphosphate + [E1 NEDD8-activating enzyme]-S-[NEDD8 protein]-yl-L-cysteine.
Member: NEDD8-conjugating enzyme Ubc12, gene ube2m, UniProt Q54TI6, EC 2.3.2.34
  [E1 NEDD8-activating enzyme]-S-[NEDD8 protein]-yl-L-cysteine + [E2 NEDD8-conjugating enzyme]-L-cysteine = [E1 NEDD8-activating enzyme]-L-cysteine + [E2 NEDD8-conjugating enzyme]-S-[NEDD8-protein]-yl-L-cysteine.
